Pathway figure: Itch-scratch cycle model in the central nervous system
Paper: The Dysfunction of the Cerebellum and Its Cerebellum-Reward-Sensorimotor Loops in Chronic Spontaneous Urticaria. Yuming Wang, et al. Cerebellum. 2018;17(5):507-516. PMC6126981, F3

Caption: Itch-scratch cycle model in the central nervous system. The sensorimotor regions, such as SI, MI, SMA, and cerebellum, play an important role in processing itching signal. All the above signals may be learned, re-encoded, and memorized in the cerebellum, which may be modified by the reward system. In CSU, the sensorimotor-reward-cerebellum pathway (blue line) may be responsible for projecting itch-scratch signals to the cerebellum through cerebellar afferent nerve. And then, “through learning” in the cerebellum, the cerebellum-reward-sensorimotor pathway (red line) may be responsible for projecting imitative signals to the sensorimotor and reward regions through the cerebellar efferent nerve and play a key role in the neuropathology of chronic itch. Green line: the sensory signal from skin to the cerebellum
